# Ezh2 (enhancer of zeste 2 polycomb repressive complex 2 subunit)

Organism: Mus musculus
Source: TRRUST v2
Content: regulatory links found by sentence-based text mining and checked by hand

Activated targets (3):
- Il17f (interleukin 17F): PMID 21674483
- Il17a (interleukin 17A): PMID 21674483
- Tbx21 (T-box 21): PMID 24760151

Repressed targets (3):
- Bad (BCL2-associated agonist of cell death): PMID 23065098
- Il9 (interleukin 9): PMID 24108699
- Nanog (Nanog homeobox): PMID 21490431

Targets, direction not stated (8):
- Creb3l1 (cAMP responsive element binding protein 3-like 1): PMID 25359725
- Ccna2 (cyclin A2): PMID 15077161
- Dkk1 (dickkopf WNT signaling pathway inhibitor 1): PMID 19351856
- Bcl2l11 (BCL2 like 11): PMID 23852375
- Unc5b (unc-5 netrin receptor B): PMID 23307742
- Neurog1 (neurogenin 1): PMID 20078939
- Trp53 (transformation related protein 53): PMID 24006445
- Hey2 (hairy/enhancer-of-split related with YRPW motif 2): PMID 22312437
